ESX1 (ESX homeobox 1)
Signalling relations curated in SPIKE. Organism: Homo sapiens.

- Interacts with: GAS7 (IP) [PMID 16713569]